Curated chemical-gene interactions, Comparative Toxicogenomics Database (part 8 of 9)
Organism: Mus musculus

- [diethyl phthalate co-treated with Diethylhexyl Phthalate co-treated with diisononyl phthalate co-treated with Dibutyl Phthalate co-treated with diisobutyl phthalate co-treated with the compound] affects the expression of SOX9 mRNA (PMID 39150890)
- [Diethylhexyl Phthalate co-treated with Dibutyl Phthalate co-treated with the compound co-treated with 4-nonylphenol co-treated with 4-tert-octylphenol] results in decreased expression of SP1 mRNA (PMID 28611354, 29029336)
- [diethyl phthalate co-treated with Diethylhexyl Phthalate co-treated with diisononyl phthalate co-treated with Dibutyl Phthalate co-treated with diisobutyl phthalate co-treated with the compound] affects the expression of SPATA13 mRNA (PMID 39150890)
- [diethyl phthalate co-treated with Diethylhexyl Phthalate co-treated with diisononyl phthalate co-treated with Dibutyl Phthalate co-treated with diisobutyl phthalate co-treated with the compound] affects the expression of SPECC1 mRNA (PMID 39150890)
- [bisphenol A co-treated with Diethylhexyl Phthalate co-treated with Dibutyl Phthalate co-treated with the compound co-treated with diethyl phthalate co-treated with di-n-octyl phthalate co-treated with diisodecyl phthalate co-treated with diisononyl phthalate] results in increased expression of SQLE mRNA (PMID 35739755)
- [diethyl phthalate co-treated with Diethylhexyl Phthalate co-treated with diisononyl phthalate co-treated with Dibutyl Phthalate co-treated with diisobutyl phthalate co-treated with the compound] affects the expression of SQLE mRNA (PMID 39150890)
- [the compound co-treated with Dietary Fats] results in increased activity of and results in increased localization of SREBF1 protein (PMID 32905190)
- [diethyl phthalate co-treated with Diethylhexyl Phthalate co-treated with diisononyl phthalate co-treated with Dibutyl Phthalate co-treated with diisobutyl phthalate co-treated with the compound] affects the expression of SRPX2 mRNA (PMID 39150890)
- [Diethylhexyl Phthalate co-treated with Dibutyl Phthalate co-treated with the compound co-treated with 4-nonylphenol co-treated with 4-tert-octylphenol] results in increased expression of STAR mRNA (PMID 28611354, 29029336)
- [Diethylhexyl Phthalate co-treated with Dibutyl Phthalate co-treated with diethyl phthalate co-treated with diisobutyl phthalate co-treated with the compound co-treated with diisononyl phthalate] results in decreased expression of STAR mRNA (PMID 30802670)
- [Diethylhexyl Phthalate co-treated with diethyl phthalate co-treated with Dibutyl Phthalate co-treated with the compound co-treated with diisononyl phthalate co-treated with diisobutyl phthalate] results in decreased expression of STAR mRNA (PMID 34597818)
- [diethyl phthalate co-treated with Dibutyl Phthalate co-treated with Diethylhexyl Phthalate co-treated with the compound co-treated with diisobutyl phthalate co-treated with diisononyl phthalate] results in increased expression of STAR mRNA (PMID 37839492)
- [diethyl phthalate co-treated with Dibutyl Phthalate co-treated with diisobutyl phthalate co-treated with Diethylhexyl Phthalate co-treated with the compound co-treated with diisononyl phthalate] affects the expression of STAR mRNA (PMID 39947446)
- [diethyl phthalate co-treated with Diethylhexyl Phthalate co-treated with Dibutyl Phthalate co-treated with diisononyl phthalate co-treated with diisobutyl phthalate co-treated with the compound] results in decreased expression of STAR mRNA (PMID 28013214)
- [dimethyl phthalate co-treated with diethyl phthalate co-treated with Dibutyl Phthalate co-treated with the compound co-treated with Diethylhexyl Phthalate] results in decreased expression of STAR mRNA (PMID 35739735)
- [diethyl phthalate co-treated with Diethylhexyl Phthalate co-treated with diisononyl phthalate co-treated with Dibutyl Phthalate co-treated with diisobutyl phthalate co-treated with the compound] affects the expression of STON2 mRNA (PMID 39150890)
- [diethyl phthalate co-treated with Diethylhexyl Phthalate co-treated with diisononyl phthalate co-treated with Dibutyl Phthalate co-treated with diisobutyl phthalate co-treated with the compound] affects the expression of SUCLG2 mRNA (PMID 39150890)
- [diethyl phthalate co-treated with Diethylhexyl Phthalate co-treated with diisononyl phthalate co-treated with Dibutyl Phthalate co-treated with diisobutyl phthalate co-treated with the compound] affects the expression of SULF1 mRNA (PMID 39150890)
- [diethyl phthalate co-treated with Diethylhexyl Phthalate co-treated with diisononyl phthalate co-treated with Dibutyl Phthalate co-treated with diisobutyl phthalate co-treated with the compound] affects the expression of SYT11 mRNA (PMID 39150890)
- [diethyl phthalate co-treated with Diethylhexyl Phthalate co-treated with diisononyl phthalate co-treated with Dibutyl Phthalate co-treated with diisobutyl phthalate co-treated with the compound] affects the expression of TBL1XR1 mRNA (PMID 39150890)
- [diethyl phthalate co-treated with Diethylhexyl Phthalate co-treated with diisononyl phthalate co-treated with Dibutyl Phthalate co-treated with diisobutyl phthalate co-treated with the compound] affects the expression of TCHHL1 mRNA (PMID 39150890)
- [diethyl phthalate co-treated with Diethylhexyl Phthalate co-treated with diisononyl phthalate co-treated with Dibutyl Phthalate co-treated with diisobutyl phthalate co-treated with the compound] affects the expression of TCP11X2 mRNA (PMID 39150890)
- [diethyl phthalate co-treated with Diethylhexyl Phthalate co-treated with diisononyl phthalate co-treated with Dibutyl Phthalate co-treated with diisobutyl phthalate co-treated with the compound] affects the expression of TDRP mRNA (PMID 39150890)
- [diethyl phthalate co-treated with Diethylhexyl Phthalate co-treated with diisononyl phthalate co-treated with Dibutyl Phthalate co-treated with diisobutyl phthalate co-treated with the compound] affects the expression of TFRC mRNA (PMID 39150890)
- [diethyl phthalate co-treated with Diethylhexyl Phthalate co-treated with diisononyl phthalate co-treated with Dibutyl Phthalate co-treated with diisobutyl phthalate co-treated with the compound] affects the expression of TGFA mRNA (PMID 39150890)
- [bisphenol A co-treated with Diethylhexyl Phthalate co-treated with Dibutyl Phthalate co-treated with the compound co-treated with diethyl phthalate co-treated with di-n-octyl phthalate co-treated with diisodecyl phthalate co-treated with diisononyl phthalate] results in decreased expression of TGFB1 mRNA (PMID 35739755)
- [diethyl phthalate co-treated with Diethylhexyl Phthalate co-treated with diisononyl phthalate co-treated with Dibutyl Phthalate co-treated with diisobutyl phthalate co-treated with the compound] affects the expression of TGM2 mRNA (PMID 39150890)
- [diethyl phthalate co-treated with Diethylhexyl Phthalate co-treated with diisononyl phthalate co-treated with Dibutyl Phthalate co-treated with diisobutyl phthalate co-treated with the compound] affects the expression of THBS3 mRNA (PMID 39150890)
- [diethyl phthalate co-treated with Diethylhexyl Phthalate co-treated with diisononyl phthalate co-treated with Dibutyl Phthalate co-treated with diisobutyl phthalate co-treated with the compound] affects the expression of THBS4 mRNA (PMID 39150890)
- [diethyl phthalate co-treated with Diethylhexyl Phthalate co-treated with diisononyl phthalate co-treated with Dibutyl Phthalate co-treated with diisobutyl phthalate co-treated with the compound] affects the expression of THSD4 mRNA (PMID 39150890)
- [diethyl phthalate co-treated with Diethylhexyl Phthalate co-treated with diisononyl phthalate co-treated with Dibutyl Phthalate co-treated with diisobutyl phthalate co-treated with the compound] affects the expression of THSD7B mRNA (PMID 39150890)
- [bisphenol A co-treated with Diethylhexyl Phthalate co-treated with diethyl phthalate co-treated with diisononyl phthalate co-treated with di-n-octyl phthalate co-treated with Dibutyl Phthalate co-treated with the compound co-treated with diisodecyl phthalate] results in decreased expression of TJP1 protein (PMID 37364641)
- Deferoxamine inhibits the reaction [the compound results in decreased expression of TJP1 protein] (PMID 39921026)
- ferrostatin-1 inhibits the reaction [the compound results in decreased expression of TJP1 protein] (PMID 39921026)
- [diethyl phthalate co-treated with Diethylhexyl Phthalate co-treated with diisononyl phthalate co-treated with Dibutyl Phthalate co-treated with diisobutyl phthalate co-treated with the compound] affects the expression of TLNRD1 mRNA (PMID 39150890)
- [diethyl phthalate co-treated with Diethylhexyl Phthalate co-treated with diisononyl phthalate co-treated with Dibutyl Phthalate co-treated with diisobutyl phthalate co-treated with the compound] affects the expression of TMEM251 mRNA (PMID 39150890)
- [diethyl phthalate co-treated with Diethylhexyl Phthalate co-treated with diisononyl phthalate co-treated with Dibutyl Phthalate co-treated with diisobutyl phthalate co-treated with the compound] affects the expression of TMEM50B mRNA (PMID 39150890)
- [diethyl phthalate co-treated with Diethylhexyl Phthalate co-treated with diisononyl phthalate co-treated with Dibutyl Phthalate co-treated with diisobutyl phthalate co-treated with the compound] affects the expression of TMSB15B2 mRNA (PMID 39150890)
- [diethyl phthalate co-treated with Diethylhexyl Phthalate co-treated with diisononyl phthalate co-treated with Dibutyl Phthalate co-treated with diisobutyl phthalate co-treated with the compound] affects the expression of TMSB15L mRNA (PMID 39150890)
- [diethyl phthalate co-treated with Diethylhexyl Phthalate co-treated with diisononyl phthalate co-treated with Dibutyl Phthalate co-treated with diisobutyl phthalate co-treated with the compound] affects the expression of TMX1 mRNA (PMID 39150890)
- [bisphenol A co-treated with Diethylhexyl Phthalate co-treated with Dibutyl Phthalate co-treated with the compound co-treated with diethyl phthalate co-treated with di-n-octyl phthalate co-treated with diisodecyl phthalate co-treated with diisononyl phthalate] results in increased expression of TNF mRNA (PMID 35739755)
- [bisphenol A co-treated with Diethylhexyl Phthalate co-treated with Dibutyl Phthalate co-treated with the compound co-treated with diethyl phthalate co-treated with di-n-octyl phthalate co-treated with diisodecyl phthalate co-treated with diisononyl phthalate] results in increased expression of TNF protein (PMID 35739755)
- [bisphenol A co-treated with Diethylhexyl Phthalate co-treated with diethyl phthalate co-treated with diisononyl phthalate co-treated with di-n-octyl phthalate co-treated with Dibutyl Phthalate co-treated with the compound co-treated with diisodecyl phthalate] results in increased expression of TNF protein (PMID 37364641)
- the compound inhibits the reaction [Lipopolysaccharides results in increased expression of TNF protein] (PMID 15256756)
- [diethyl phthalate co-treated with Diethylhexyl Phthalate co-treated with diisononyl phthalate co-treated with Dibutyl Phthalate co-treated with diisobutyl phthalate co-treated with the compound] affects the expression of TNFAIP6 mRNA (PMID 39150890)
- [diethyl phthalate co-treated with Diethylhexyl Phthalate co-treated with Dibutyl Phthalate co-treated with diisobutyl phthalate co-treated with diisononyl phthalate co-treated with the compound] results in decreased secretion of TNFRSF11B protein (PMID 38954831)
- [diethyl phthalate co-treated with Diethylhexyl Phthalate co-treated with diisononyl phthalate co-treated with Dibutyl Phthalate co-treated with diisobutyl phthalate co-treated with the compound] affects the expression of TOB2 mRNA (PMID 39150890)
- [diethyl phthalate co-treated with Diethylhexyl Phthalate co-treated with diisononyl phthalate co-treated with Dibutyl Phthalate co-treated with diisobutyl phthalate co-treated with the compound] affects the expression of TOR4A mRNA (PMID 39150890)
- [bisphenol A co-treated with Diethylhexyl Phthalate co-treated with Dibutyl Phthalate co-treated with the compound co-treated with diethyl phthalate co-treated with di-n-octyl phthalate co-treated with diisodecyl phthalate co-treated with diisononyl phthalate] results in increased expression of and results in increased phosphorylation of TP53 protein (PMID 35739755)
- [bisphenol A co-treated with Diethylhexyl Phthalate co-treated with Dibutyl Phthalate co-treated with the compound co-treated with diethyl phthalate co-treated with di-n-octyl phthalate co-treated with diisodecyl phthalate co-treated with diisononyl phthalate] results in increased expression of TP53 mRNA (PMID 35739755)
- [diethyl phthalate co-treated with Diethylhexyl Phthalate co-treated with diisononyl phthalate co-treated with Dibutyl Phthalate co-treated with diisobutyl phthalate co-treated with the compound] affects the expression of TPI1 mRNA (PMID 39150890)
- [diethyl phthalate co-treated with Dibutyl Phthalate co-treated with diisobutyl phthalate co-treated with Diethylhexyl Phthalate co-treated with the compound co-treated with diisononyl phthalate] results in decreased expression of TRAF3 mRNA (PMID 39947446)
- [diethyl phthalate co-treated with Diethylhexyl Phthalate co-treated with diisononyl phthalate co-treated with Dibutyl Phthalate co-treated with diisobutyl phthalate co-treated with the compound] affects the expression of TRAP1 mRNA (PMID 39150890)
- [diethyl phthalate co-treated with Diethylhexyl Phthalate co-treated with diisononyl phthalate co-treated with Dibutyl Phthalate co-treated with diisobutyl phthalate co-treated with the compound] affects the expression of TRARG1 mRNA (PMID 39150890)
- [diethyl phthalate co-treated with Diethylhexyl Phthalate co-treated with diisononyl phthalate co-treated with Dibutyl Phthalate co-treated with diisobutyl phthalate co-treated with the compound] affects the expression of TRIB1 mRNA (PMID 39150890)
- [diethyl phthalate co-treated with Diethylhexyl Phthalate co-treated with diisononyl phthalate co-treated with Dibutyl Phthalate co-treated with diisobutyl phthalate co-treated with the compound] affects the expression of TRIM6 mRNA (PMID 39150890)
- [diethyl phthalate co-treated with Diethylhexyl Phthalate co-treated with diisononyl phthalate co-treated with Dibutyl Phthalate co-treated with diisobutyl phthalate co-treated with the compound] affects the expression of TTYH3 mRNA (PMID 39150890)
- [diethyl phthalate co-treated with Diethylhexyl Phthalate co-treated with diisononyl phthalate co-treated with Dibutyl Phthalate co-treated with diisobutyl phthalate co-treated with the compound] affects the expression of TUBB3 mRNA (PMID 39150890)
- [diethyl phthalate co-treated with Diethylhexyl Phthalate co-treated with diisononyl phthalate co-treated with Dibutyl Phthalate co-treated with diisobutyl phthalate co-treated with the compound] affects the expression of TUBB4A mRNA (PMID 39150890)
- [diethyl phthalate co-treated with Diethylhexyl Phthalate co-treated with diisononyl phthalate co-treated with Dibutyl Phthalate co-treated with diisobutyl phthalate co-treated with the compound] affects the expression of TXNIP mRNA (PMID 39150890)
- [diethyl phthalate co-treated with Diethylhexyl Phthalate co-treated with diisononyl phthalate co-treated with Dibutyl Phthalate co-treated with diisobutyl phthalate co-treated with the compound] affects the expression of TXNRD1 mRNA (PMID 39150890)
- [diethyl phthalate co-treated with Dibutyl Phthalate co-treated with diisobutyl phthalate co-treated with Diethylhexyl Phthalate co-treated with the compound co-treated with diisononyl phthalate] results in decreased expression of UCP1 mRNA (PMID 37021957)
- [diethyl phthalate co-treated with Diethylhexyl Phthalate co-treated with diisononyl phthalate co-treated with Dibutyl Phthalate co-treated with diisobutyl phthalate co-treated with the compound] affects the expression of UNC5D mRNA (PMID 39150890)
- [diethyl phthalate co-treated with Diethylhexyl Phthalate co-treated with diisononyl phthalate co-treated with Dibutyl Phthalate co-treated with diisobutyl phthalate co-treated with the compound] affects the expression of USP18 mRNA (PMID 39150890)
- [diethyl phthalate co-treated with Diethylhexyl Phthalate co-treated with diisononyl phthalate co-treated with Dibutyl Phthalate co-treated with diisobutyl phthalate co-treated with the compound] affects the expression of VAMP5 mRNA (PMID 39150890)
- [Diethylhexyl Phthalate co-treated with Dibutyl Phthalate co-treated with the compound co-treated with 4-nonylphenol co-treated with 4-tert-octylphenol] results in decreased expression of VDAC2 mRNA (PMID 30698749)
- [diethyl phthalate co-treated with Diethylhexyl Phthalate co-treated with diisononyl phthalate co-treated with Dibutyl Phthalate co-treated with diisobutyl phthalate co-treated with the compound] affects the expression of VEGFD mRNA (PMID 39150890)
- [diethyl phthalate co-treated with Diethylhexyl Phthalate co-treated with diisononyl phthalate co-treated with Dibutyl Phthalate co-treated with diisobutyl phthalate co-treated with the compound] affects the expression of VGLL4 mRNA (PMID 39150890)
- [diethyl phthalate co-treated with Diethylhexyl Phthalate co-treated with diisononyl phthalate co-treated with Dibutyl Phthalate co-treated with diisobutyl phthalate co-treated with the compound] affects the expression of VOPP1 mRNA (PMID 39150890)
- [Dibutyl Phthalate co-treated with Diethylhexyl Phthalate co-treated with the compound] affects the expression of WDR6 protein (PMID 38995844)
- [diethyl phthalate co-treated with Diethylhexyl Phthalate co-treated with diisononyl phthalate co-treated with Dibutyl Phthalate co-treated with diisobutyl phthalate co-treated with the compound] affects the expression of WDR92 mRNA (PMID 39150890)
- [diethyl phthalate co-treated with Diethylhexyl Phthalate co-treated with diisononyl phthalate co-treated with Dibutyl Phthalate co-treated with diisobutyl phthalate co-treated with the compound] affects the expression of WFS1 mRNA (PMID 39150890)
- [diethyl phthalate co-treated with Diethylhexyl Phthalate co-treated with diisononyl phthalate co-treated with Dibutyl Phthalate co-treated with diisobutyl phthalate co-treated with the compound] results in increased expression of WNT4 mRNA (PMID 40323316)
- [diethyl phthalate co-treated with Diethylhexyl Phthalate co-treated with diisononyl phthalate co-treated with Dibutyl Phthalate co-treated with diisobutyl phthalate co-treated with the compound] results in increased expression of WNT5B mRNA (PMID 40323316)
- [diethyl phthalate co-treated with Diethylhexyl Phthalate co-treated with diisononyl phthalate co-treated with Dibutyl Phthalate co-treated with diisobutyl phthalate co-treated with the compound] results in increased expression of WNT7A mRNA (PMID 40323316)
- [diethyl phthalate co-treated with Diethylhexyl Phthalate co-treated with diisononyl phthalate co-treated with Dibutyl Phthalate co-treated with diisobutyl phthalate co-treated with the compound] results in increased expression of WNT8B mRNA (PMID 40323316)
- [diethyl phthalate co-treated with Diethylhexyl Phthalate co-treated with diisononyl phthalate co-treated with Dibutyl Phthalate co-treated with diisobutyl phthalate co-treated with the compound] results in increased expression of WNT9A mRNA (PMID 40323316)
- [diethyl phthalate co-treated with Diethylhexyl Phthalate co-treated with diisononyl phthalate co-treated with Dibutyl Phthalate co-treated with diisobutyl phthalate co-treated with the compound] results in increased expression of WT1 mRNA (PMID 40323316)
- [diethyl phthalate co-treated with Diethylhexyl Phthalate co-treated with diisononyl phthalate co-treated with Dibutyl Phthalate co-treated with diisobutyl phthalate co-treated with the compound] affects the expression of XDH mRNA (PMID 39150890)
- [diethyl phthalate co-treated with Diethylhexyl Phthalate co-treated with diisononyl phthalate co-treated with Dibutyl Phthalate co-treated with diisobutyl phthalate co-treated with the compound] affects the expression of ZBTB8B mRNA (PMID 39150890)
- [Diethylhexyl Phthalate co-treated with Dibutyl Phthalate co-treated with the compound co-treated with 4-nonylphenol co-treated with 4-tert-octylphenol] results in increased expression of ZCCHC11 mRNA (PMID 28611354)
- [diethyl phthalate co-treated with Diethylhexyl Phthalate co-treated with diisononyl phthalate co-treated with Dibutyl Phthalate co-treated with diisobutyl phthalate co-treated with the compound] affects the expression of ZDHHC23 mRNA (PMID 39150890)
- the compound results in increased expression of and results in increased stability of ZEB1 mRNA (PMID 31212022)
- [diethyl phthalate co-treated with Diethylhexyl Phthalate co-treated with diisononyl phthalate co-treated with Dibutyl Phthalate co-treated with diisobutyl phthalate co-treated with the compound] affects the expression of ZFP280B mRNA (PMID 39150890)
- [diethyl phthalate co-treated with Diethylhexyl Phthalate co-treated with diisononyl phthalate co-treated with Dibutyl Phthalate co-treated with diisobutyl phthalate co-treated with the compound] affects the expression of ZFP330 mRNA (PMID 39150890)
- [diethyl phthalate co-treated with Diethylhexyl Phthalate co-treated with diisononyl phthalate co-treated with Dibutyl Phthalate co-treated with diisobutyl phthalate co-treated with the compound] affects the expression of ZFP467 mRNA (PMID 39150890)
- [diethyl phthalate co-treated with Diethylhexyl Phthalate co-treated with diisononyl phthalate co-treated with Dibutyl Phthalate co-treated with diisobutyl phthalate co-treated with the compound] affects the expression of ZFP503 mRNA (PMID 39150890)
- [diethyl phthalate co-treated with Diethylhexyl Phthalate co-treated with diisononyl phthalate co-treated with Dibutyl Phthalate co-treated with diisobutyl phthalate co-treated with the compound] affects the expression of ZFP791 mRNA (PMID 39150890)
- Azacitidine inhibits the reaction [the compound results in decreased expression of ZFPM1 mRNA] (PMID 28392331)

Effects on cell and tissue processes:
- the compound results in increased activation of cysteine-type endopeptidase activity, in Seminiferous Tubules (PMID 29029336)
- [Diethylhexyl Phthalate co-treated with Dibutyl Phthalate co-treated with the compound co-treated with 4-nonylphenol co-treated with 4-tert-octylphenol] results in increased activation of cysteine-type endopeptidase activity, in Seminiferous Tubules (PMID 29029336)
- the compound results in decreased alpha-tubulin acetylation, in Ovary, Oocytes (PMID 36756972)
- [the compound results in decreased alpha-tubulin acetylation] which results in decreased negative regulation of spindle assembly, in Ovary, Oocytes (PMID 36756972)
- [diethyl phthalate co-treated with Diethylhexyl Phthalate co-treated with Dibutyl Phthalate co-treated with diisononyl phthalate co-treated with diisobutyl phthalate co-treated with the compound] results in decreased androstenedione secretion, in Ovarian Follicle (PMID 28013214)
- the compound results in increased angiogenesis, in Blood Vessels (PMID 22905168)
- [diethyl phthalate co-treated with Diethylhexyl Phthalate co-treated with Dibutyl Phthalate co-treated with diisononyl phthalate co-treated with diisobutyl phthalate co-treated with the compound] results in decreased antral ovarian follicle growth, in Ovarian Follicle (PMID 28013214)
- the compound results in increased apoptotic chromosome condensation, in Seminiferous Tubules, Germ Cells (PMID 29029336)
- the compound results in increased apoptotic chromosome condensation, in Dentate Gyrus, Neurons (PMID 36746855)
- [Diethylhexyl Phthalate co-treated with Dibutyl Phthalate co-treated with the compound co-treated with 4-nonylphenol co-treated with 4-tert-octylphenol] results in increased apoptotic chromosome condensation, in Seminiferous Tubules, Germ Cells (PMID 29029336)
- [Diethylhexyl Phthalate co-treated with Dibutyl Phthalate co-treated with the compound co-treated with 4-nonylphenol co-treated with 4-tert-octylphenol] results in increased apoptotic chromosome condensation, in Testis (PMID 28611354)
- [[Diethylhexyl Phthalate co-treated with Dibutyl Phthalate co-treated with the compound co-treated with 4-nonylphenol co-treated with 4-tert-octylphenol] results in increased apoptotic chromosome condensation] which results in increased activity of CASP3 protein, in Testis (PMID 28611354)
- [Diethylhexyl Phthalate co-treated with diisononyl phthalate co-treated with diisobutyl phthalate co-treated with Dibutyl Phthalate co-treated with diethyl phthalate co-treated with the compound] affects ATP metabolic process, in Epididymis, Spermatozoa (PMID 33711355)
- [[Diethylhexyl Phthalate co-treated with diisononyl phthalate co-treated with diisobutyl phthalate co-treated with Dibutyl Phthalate co-treated with diethyl phthalate co-treated with the compound] affects ATP metabolic process] which results in decreased abundance of Adenosine Triphosphate, in Epididymis, Spermatozoa (PMID 33711355)
- the compound results in decreased blastocyst formation, in Ovary, Oocytes (PMID 36756972)
- [diethyl phthalate co-treated with Dibutyl Phthalate co-treated with diisobutyl phthalate co-treated with Diethylhexyl Phthalate co-treated with the compound co-treated with diisononyl phthalate] results in increased blood vessel development, in Adipose Tissue, White (PMID 37021957)
- [diethyl phthalate co-treated with Dibutyl Phthalate co-treated with diisobutyl phthalate co-treated with Diethylhexyl Phthalate co-treated with the compound co-treated with diisononyl phthalate] results in increased blood vessel development, in Adipose Tissue, Brown (PMID 37021957)
- [Diethylhexyl Phthalate co-treated with diisononyl phthalate co-treated with diisobutyl phthalate co-treated with Dibutyl Phthalate co-treated with diethyl phthalate co-treated with the compound] results in increased cAMP-dependent protein kinase activity, in Epididymis, Spermatozoa (PMID 33711355)
- [Diethylhexyl Phthalate co-treated with diisononyl phthalate co-treated with diisobutyl phthalate co-treated with Dibutyl Phthalate co-treated with diethyl phthalate co-treated with the compound] results in increased cell death, in Epididymis, Spermatozoa (PMID 33711355)
- the compound affects cellular iron ion homeostasis, in Sertoli Cells, Cells, Cultured, Intracellular Space (PMID 39921026)
- [the compound affects cellular iron ion homeostasis] which results in increased abundance of Iron, in Sertoli Cells, Cells, Cultured, Intracellular Space (PMID 39921026)
- the compound results in decreased cellular metabolic process, in Sertoli Cells, Cells, Cultured (PMID 39921026)
- CP protein inhibits the reaction [the compound results in decreased cellular metabolic process], in Sertoli Cells, Cells, Cultured (PMID 39921026)
- Deferoxamine inhibits the reaction [the compound results in decreased cellular metabolic process], in Sertoli Cells, Cells, Cultured (PMID 39921026)
- ferrostatin-1 inhibits the reaction [the compound results in decreased cellular metabolic process], in Sertoli Cells, Cells, Cultured (PMID 39921026)
- [bisphenol A co-treated with Diethylhexyl Phthalate co-treated with Dibutyl Phthalate co-treated with the compound co-treated with diethyl phthalate co-treated with di-n-octyl phthalate co-treated with diisodecyl phthalate co-treated with diisononyl phthalate] results in decreased cholesterol homeostasis, in Liver (PMID 35739755)
- the compound results in decreased cognition, in Brain (PMID 36746855)
- [Ovalbumin co-treated with the compound] affects DNA methylation, in Lung (PMID 28392331)
- [Diethylhexyl Phthalate co-treated with diisononyl phthalate co-treated with diisobutyl phthalate co-treated with Dibutyl Phthalate co-treated with diethyl phthalate co-treated with the compound] results in decreased embryo development, in Epididymis, Spermatozoa (PMID 33711355)
- Azacitidine inhibits the reaction [[Ovalbumin co-treated with the compound] results in increased eosinophil migration], in Lung (PMID 28392331)
- Azacitidine inhibits the reaction [[[Ovalbumin co-treated with the compound] results in increased inflammatory response] which results in increased eosinophil migration], in Lung (PMID 28392331)
- [Ovalbumin co-treated with the compound] results in increased eosinophil migration, in Lung (PMID 28392331)
- [[Ovalbumin co-treated with the compound] results in increased inflammatory response] which results in increased eosinophil migration, in Lung (PMID 28392331)
- [Diethylhexyl Phthalate co-treated with Dibutyl Phthalate co-treated with diethyl phthalate co-treated with diisobutyl phthalate co-treated with the compound co-treated with diisononyl phthalate] affects epididymis development, in Epididymis (PMID 30802670)
- the compound results in decreased establishment of Sertoli cell barrier, in Sertoli Cells, Cells, Cultured (PMID 39921026)
- [the compound results in increased tight junction disassembly] which results in decreased establishment of Sertoli cell barrier, in Testis, Sertoli Cells (PMID 39921026)
- CP protein inhibits the reaction [the compound results in decreased establishment of Sertoli cell barrier], in Sertoli Cells, Cells, Cultured (PMID 39921026)
- Deferoxamine inhibits the reaction [the compound results in decreased establishment of Sertoli cell barrier], in Sertoli Cells, Cells, Cultured (PMID 39921026)

Compound: butylbenzyl phthalate (MeSH C027561)
